Pathway: Biosynthesis of secondary metabolites (part 21 of 29)
KEGG reference pathway map01110

Further reactions:
N1-[(S)-3-amino-3-carboxypropyl]agmatine <=> N1-(3-Aminopropyl)agmatine. Reaction R13284: N1-[(S)-3-amino-3-carboxypropyl]agmatine <=> N1-(3-Aminopropyl)agmatine + CO2 [EC 4.1.1.127]. Catalysed by carboxyaminopropylagmatine decarboxylase (capadc, K27684).
N1-(3-Aminopropyl)agmatine <=> Spermidine. Reaction R10347: N1-(3-Aminopropyl)agmatine + H2O <=> Spermidine + Urea [EC 3.5.3.24]. Catalysed by N1-aminopropylagmatine ureohydrolase (apauh, K27683).
Propanoyl-CoA <=> (S)-Methylmalonyl-CoA. Reaction R01859: ATP + Propanoyl-CoA + HCO3- <=> ADP + Orthophosphate + (S)-Methylmalonyl-CoA [EC 6.4.1.3]. Catalysed by acetyl-CoA/propionyl-CoA carboxylase (K01964); propionyl-CoA carboxylase alpha subunit (PCCA, pccA, K01965); propionyl-CoA carboxylase beta subunit (PCCB, pccB, K01966); acetyl-CoA/propionyl-CoA/long-chain acyl-CoA carboxylase, biotin carboxylase, biotin carboxyl carrier protein (bccA, pccA, K11263); acetyl-CoA/propionyl-CoA carboxylase (K15036); biotin carboxyl carrier protein (K15037); acetyl-CoA/propionyl-CoA carboxylase carboxyl transferase subunit (accD6, K18472); acetyl-CoA/propionyl-CoA carboxylase carboxyl transferase subunit (pccB, K19312); acetyl-CoA/propionyl-CoA carboxylase, PccX subunit (pccX, K22568); propionyl-CoA/long-chain acyl-CoA carboxylase carboxyl transferase subunit (accD5, K27094); acyl-CoA carboxylase epsilon subunit (accE5, accE, K27095).
Erythromycin C <=> Megalomicin A. Reaction R06506: Erythromycin C + dTDP-L-megosamine <=> Megalomicin A + dTDP. Catalysed by TDP-megosamine glycosyltransferase (megDI, K15998); TDP-megosamine glycosyltransferase auxiliary protein (megDVI, K19698).
Reaction R06503: Megalomicin A <=> Megalomicin B. Catalysed by mycarose O-acyltransferase (megY, K15999).
Reaction R06504: Megalomicin A <=> Megalomicin C1. Catalysed by mycarose O-acyltransferase (megY, K15999).
Reaction R06505: Megalomicin A <=> Megalomicin C2. Catalysed by mycarose O-acyltransferase (megY, K15999).
Links Erythromycin and Erythromycin E. Reaction R05519: Erythromycin + Oxygen <=> Erythromycin E + H2O.
Erythromycin B <=> Erythromycin. Reaction R05521: Erythromycin B + NADPH + H+ + Oxygen <=> Erythromycin + NADP+ + H2O [EC 1.14.13.154]. Catalysed by erythromycin 12 hydroxylase (eryK, CYP113A, K14370).
Prephenate <=> 3-(4-Hydroxyphenyl)pyruvate. Reaction R01728: Prephenate + NAD+ <=> 3-(4-Hydroxyphenyl)pyruvate + CO2 + NADH + H+ [EC 1.3.1.12]. Catalysed by cyclohexadieny/prephenate dehydrogenase (tyrC, K00220); prephenate dehydrogenase (tyrA2, K04517); chorismate mutase / prephenate dehydrogenase (tyrA, K14187); cyclohexadieny/prephenate dehydrogenase / 3-phosphoshikimate 1-carboxyvinyltransferase (K24018).
Prephenate <=> 3-(4-Hydroxyphenyl)pyruvate. Reaction R01730: Prephenate + NADP+ <=> 3-(4-Hydroxyphenyl)pyruvate + CO2 + NADPH + H+ [EC 1.3.1.13]. Catalysed by prephenate dehydrogenase (NADP+) (TYR1, K00211).
Phosphonoacetaldehyde <=> 2-Hydroxyethylphosphonate. Reaction R09478: 2-Hydroxyethylphosphonate + NAD+ <=> Phosphonoacetaldehyde + NADH + H+ [EC 1.1.1.309]. Catalysed by phosphonoacetaldehyde reductase (phpC, K12904).
2-Hydroxyethylphosphonate <=> Hydroxymethylphosphonate. Reaction R08864: 2-Hydroxyethylphosphonate + Oxygen <=> Hydroxymethylphosphonate + Formate [EC 1.13.11.72]. Catalysed by 2-hydroxyethylphosphonate dioxygenase (phpD, K12905).
Reaction R08865: Hydroxymethylphosphonate <=> Formylphosphonate. Catalysed by D-3-phosphoglycerate dehydrogenase (phpE, K12906).
Reaction R08866: Formylphosphonate <=> Phosphonoformate. Catalysed by aldehyde dehydrogenase (phpJ, K12907).
Phosphonoformate <=> Phosphonoformyl-CMP. Reaction R08867: Phosphonoformate + CTP <=> Phosphonoformyl-CMP + Diphosphate [EC 2.7.7.93]. Catalysed by phosphonoformate cytidylyltransferase (phpF, K12908).
Links Phosphonoformyl-CMP and 1-Carboxyvinyl carboxyphosphonate. Reaction R08887: Phosphonoformyl-CMP + 3-Phospho-D-glycerate <=> 1-Carboxyvinyl carboxyphosphonate + CMP + Orthophosphate.
1-Carboxyvinyl carboxyphosphonate <=> 3-(Hydrohydroxyphosphoryl)pyruvate. Reaction R05165: 1-Carboxyvinyl carboxyphosphonate <=> 3-(Hydrohydroxyphosphoryl)pyruvate + CO2 [EC 2.7.8.23]. Catalysed by carboxyvinyl-carboxyphosphonate phosphorylmutase (phpI, K12909).
3-(Hydrohydroxyphosphoryl)pyruvate <=> 2-Phosphinomethylmalate. Reaction R08870: 3-(Hydrohydroxyphosphoryl)pyruvate + Acetyl-CoA + H2O <=> 2-Phosphinomethylmalate + CoA [EC 2.3.3.18]. Catalysed by 2-phosphinomethylmalate synthase (pmmS, K12910).
Reaction R11408: 2-Phosphinomethylmalate <=> 3-Phosphinomethylmalate [EC 4.2.1.166]. Catalysed by phosphinomethylmalate isomerase (pmi, K20930).
Reaction R08888: 3-Phosphinomethylmalate <=> Deamino-alpha-keto-demethylphosphinothricin.
Reaction R08877: Deamino-alpha-keto-demethylphosphinothricin <=> Demethylphosphinothricin.
Demethylphosphinothricin <=> N-Acetyldemethylphosphinothricin. Reaction R08871: Demethylphosphinothricin + Acetyl-CoA <=> N-Acetyldemethylphosphinothricin + CoA [EC 2.3.1.183]. Catalysed by phosphinothricin acetyltransferase (pat, bar, K03823).
N-Acetyldemethylphosphinothricin <=> N-Acetyldemethylphosphinothricin tripeptide. Reaction R08872: N-Acetyldemethylphosphinothricin + 2 L-Alanine + 3 ATP + H2O <=> N-Acetyldemethylphosphinothricin tripeptide + 3 AMP + 3 Diphosphate. Catalysed by phosphinothricin tripeptide synthetase PhsA (phsA, K12911); phosphinothricin tripeptide synthetase phsB (phsB, K12912); phosphinothricin tripeptide synthetase PhsC (phsC, K12913).
N-Acetyldemethylphosphinothricin tripeptide <=> N-Acetylbialaphos. Reaction R13413: 2 S-Adenosyl-L-methionine + N-Acetyldemethylphosphinothricin tripeptide + Reduced acceptor <=> S-Adenosyl-L-homocysteine + 5'-Deoxyadenosine + L-Methionine + N-Acetylbialaphos + Acceptor [EC 2.1.1.326]. Catalysed by P-methyltransferase (phpK, K12914).
N-Acetylbialaphos <=> Bialaphos. Reaction R08876: N-Acetylbialaphos + H2O <=> Bialaphos + Acetate. Catalysed by phosphinothricin tripeptide acetyl hydrolase (dea, K12915).
N-Acetyldemethylphosphinothricin <=> N-Acetylphosphinothricin. Reaction R13411: 2 S-Adenosyl-L-methionine + N-Acetyldemethylphosphinothricin + Reduced acceptor <=> S-Adenosyl-L-homocysteine + 5'-Deoxyadenosine + L-Methionine + N-Acetylphosphinothricin + Acceptor [EC 2.1.1.326]. Catalysed by P-methyltransferase (phpK, K12914).
N-Acetylphosphinothricin <=> L-Phosphinothricin. Reaction R08874: N-Acetylphosphinothricin + H2O <=> L-Phosphinothricin + Acetate. Catalysed by phosphinothricin tripeptide acetyl hydrolase (dea, K12915).
N-Acetylphosphinothricin <=> L-Phosphinothricin. Reaction R08938: Acetyl-CoA + L-Phosphinothricin <=> CoA + N-Acetylphosphinothricin [EC 2.3.1.183]. Catalysed by phosphinothricin acetyltransferase (pat, bar, K03823).
Reaction R08500: Secologanin <=> Gentiopicrin.
Reaction R08495: 3-alpha(S)-Strictosidine <=> Strychnine.
Strychnine <=> 10-Hydroxystrychnine. Reaction R13338: Strychnine + [Reduced NADPH---hemoprotein reductase] + Oxygen <=> 10-Hydroxystrychnine + [Oxidized NADPH---hemoprotein reductase] + H2O [EC 1.14.14.189]. Catalysed by strychnine 10-hydroxylase (K27786).
10-Hydroxystrychnine <=> beta-Colubrine. Reaction R13339: 10-Hydroxystrychnine + S-Adenosyl-L-methionine <=> beta-Colubrine + S-Adenosyl-L-homocysteine [EC 2.1.1.397]. Catalysed by hydroxystrychnine O-methyltransferase (OMT, K27787).
Reaction R05846: 4,21-Dehydrogeissoschizine <=> Cathenamine. Non-enzymatic.
Links Cathenamine and Ajmalicine. Reaction R05847: Cathenamine + NADPH + H+ <=> Ajmalicine + NADP+.
Ajmalicine <=> Serpentine. Reaction R05849: Ajmalicine + [Reduced NADPH---hemoprotein reductase] + Oxygen <=> Serpentine + [Oxidized NADPH---hemoprotein reductase] + 2 H2O + 2 H+ [EC 1.14.14.-]. Catalysed by alstonine synthase (CYP71AY1, K23494).
Links Cathenamine and Tetrahydroalstonine. Reaction R05848: Cathenamine + NADPH + H+ <=> Tetrahydroalstonine + NADP+.
Tetrahydroalstonine <=> Alstonine. Reaction R12282: Tetrahydroalstonine + [Reduced NADPH---hemoprotein reductase] + Oxygen <=> Alstonine + [Oxidized NADPH---hemoprotein reductase] + 2 H2O + 2 H+ [EC 1.14.14.-]. Catalysed by alstonine synthase (CYP71AY1, K23494).
Reaction R05852: 4,21-Dehydrogeissoschizine <=> Stemmadenine.
Reaction R05873: 4,21-Dehydrogeissoschizine <=> 19-epi-Cathenamine.
Links 19-epi-Cathenamine and 19-epi-Ajmalicine. Reaction R05874: 19-epi-Cathenamine + NADPH + H+ <=> 19-epi-Ajmalicine + NADP+.
Isocitrate <=> 2-Oxoglutarate. Reaction R00709: Isocitrate + NAD+ <=> 2-Oxoglutarate + CO2 + NADH + H+ [EC 1.1.1.286, 1.1.1.41]. Catalysed by isocitrate dehydrogenase (NAD+) (IDH3, K00030); isocitrate--homoisocitrate dehydrogenase (HICDH, K17753).
Isocitrate <=> Oxalosuccinate. Reaction R01899: Isocitrate + NADP+ <=> Oxalosuccinate + NADPH + H+ [EC 1.1.1.42]. Catalysed by isocitrate dehydrogenase (IDH1, IDH2, K00031).
Oxalosuccinate <=> 2-Oxoglutarate. Reaction R00268: Oxalosuccinate <=> 2-Oxoglutarate + CO2 [EC 1.1.1.42]. Catalysed by isocitrate dehydrogenase (IDH1, IDH2, K00031).
(S)-Malate <=> Oxaloacetate. Reaction R00361: (S)-Malate + Quinone <=> Oxaloacetate + Hydroquinone [EC 1.1.5.4]. Catalysed by malate dehydrogenase (quinone) (mqo, K00116).
(S)-Malate <=> Fumarate. Reaction R01082: (S)-Malate <=> Fumarate + H2O [EC 4.2.1.2]. Catalysed by fumarate hydratase D (fumD, K01675); fumarate hydratase, class I (fumA, fumB, K01676); fumarate hydratase subunit alpha (fumA, K01677); fumarate hydratase subunit beta (fumB, K01678); fumarate hydratase, class II (fumC, FH, K01679); fumarate hydratase E (fumE, K01774).
Reaction R05470: Clavaminic acid <=> Clavulanate-9-aldehyde.
Clavulanate-9-aldehyde <=> Clavulanic acid. Reaction R05471: Clavulanate-9-aldehyde + NADPH + H+ <=> Clavulanic acid + NADP+. Catalysed by clavulanate-9-aldehyde reducatase (car, K12677).
D-Glucose 1-phosphate <=> ADP-glucose. Reaction R00951: ADP-glucose + H2O <=> AMP + D-Glucose 1-phosphate [EC 3.6.1.21]. Catalysed by ADP-sugar diphosphatase (NUDX14, K18447).
Reaction R00959: D-Glucose 1-phosphate <=> alpha-D-Glucose 6-phosphate [EC 5.4.2.2, 5.4.2.5]. Catalysed by phosphoglucomutase (pgm, K01835); phosphomannomutase / phosphoglucomutase (pmm-pgm, K15778); phosphoglucomutase / phosphopentomutase (PGM2, K15779).
Reaction R02739: alpha-D-Glucose 6-phosphate <=> beta-D-Glucose 6-phosphate [EC 5.1.3.15, 5.3.1.9]. Catalysed by glucose-6-phosphate 1-epimerase (K01792); glucose-6-phosphate isomerase (GPI, pgi, K01810); glucose-6-phosphate isomerase, archaeal (pgi1, K06859); transaldolase / glucose-6-phosphate isomerase (tal-pgi, K13810); glucose/mannose-6-phosphate isomerase (pgi-pmi, K15916).
beta-D-Glucose 6-phosphate <=> D-Glucono-1,5-lactone 6-phosphate. Reaction R02736: beta-D-Glucose 6-phosphate + NADP+ <=> D-Glucono-1,5-lactone 6-phosphate + NADPH + H+ [EC 1.1.1.363, 1.1.1.49]. Catalysed by glucose-6-phosphate 1-dehydrogenase (G6PD, zwf, K00036); hexose-6-phosphate dehydrogenase (H6PD, K13937).
D-Glucono-1,5-lactone 6-phosphate <=> 6-Phospho-D-gluconate. Reaction R02035: D-Glucono-1,5-lactone 6-phosphate + H2O <=> 6-Phospho-D-gluconate [EC 3.1.1.31]. Catalysed by 6-phosphogluconolactonase (PGLS, pgl, K01057); 6-phosphogluconolactonase (pgl, K07404); hexose-6-phosphate dehydrogenase (H6PD, K13937).
6-Phospho-D-gluconate <=> D-Ribulose 5-phosphate. Reaction R01528: 6-Phospho-D-gluconate + NADP+ <=> D-Ribulose 5-phosphate + CO2 + NADPH + H+ [EC 1.1.1.351, 1.1.1.44]. Catalysed by 6-phosphogluconate dehydrogenase (PGD, gnd, K00033).
6-Phospho-D-gluconate <=> D-Ribulose 5-phosphate. Reaction R10221: 6-Phospho-D-gluconate + NAD+ <=> D-Ribulose 5-phosphate + CO2 + NADH + H+ [EC 1.1.1.343, 1.1.1.351]. Catalysed by 6-phosphogluconate dehydrogenase (PGD, gnd, K00033).
beta-D-Glucose 6-phosphate <=> D-Glucono-1,5-lactone 6-phosphate. Reaction R10907: beta-D-Glucose 6-phosphate + NAD+ <=> D-Glucono-1,5-lactone 6-phosphate + NADH + H+ [EC 1.1.1.363, 1.1.1.388]. Catalysed by glucose-6-phosphate 1-dehydrogenase (G6PD, zwf, K00036); NAD+ dependent glucose-6-phosphate dehydrogenase (azf, K19243).
Reaction R02740: alpha-D-Glucose 6-phosphate <=> beta-D-Fructose 6-phosphate [EC 5.3.1.9]. Catalysed by glucose-6-phosphate isomerase (GPI, pgi, K01810); glucose-6-phosphate isomerase, archaeal (pgi1, K06859); transaldolase / glucose-6-phosphate isomerase (tal-pgi, K13810); glucose/mannose-6-phosphate isomerase (pgi-pmi, K15916).
Reaction R13199: alpha-D-Glucose 6-phosphate <=> D-Fructose 6-phosphate [EC 5.3.1.9]. Catalysed by glucose-6-phosphate isomerase (GPI, pgi, K01810); glucose-6-phosphate isomerase, archaeal (pgi1, K06859); transaldolase / glucose-6-phosphate isomerase (tal-pgi, K13810); glucose/mannose-6-phosphate isomerase (pgi-pmi, K15916).
Reaction R08639: D-Glucose 1-phosphate <=> D-Glucose 6-phosphate [EC 5.4.2.2, 5.4.2.5]. Catalysed by phosphoglucomutase (pgm, K01835); phosphomannomutase / phosphoglucomutase (pmm-pgm, K15778).
D-Glucose 6-phosphate <=> D-Glucose. Reaction R00299: ATP + D-Glucose <=> ADP + D-Glucose 6-phosphate [EC 2.7.1.1, 2.7.1.2]. Catalysed by hexokinase (HK, K00844); glucokinase (glk, K00845); glucokinase (GCK, K12407); glucokinase (glk, K25026).
D-Glucose <=> D-Glucono-1,5-lactone. Reaction R00305: D-Glucose + Quinone <=> D-Glucono-1,5-lactone + Hydroquinone [EC 1.1.5.9]. Catalysed by glucose 1-dehydrogenase (FAD, quinone) (GLD, K00115); glucose dehydrogenase (gdh, K19813).
D-Glucono-1,5-lactone <=> D-Gluconic acid. Reaction R01519: D-Glucono-1,5-lactone + H2O <=> D-Gluconic acid [EC 3.1.1.17]. Catalysed by gluconolactonase (gnl, RGN, K01053).
D-Gluconic acid <=> 6-Phospho-D-gluconate. Reaction R01737: ATP + D-Gluconic acid <=> ADP + 6-Phospho-D-gluconate [EC 2.7.1.12]. Catalysed by gluconokinase (idnK, gntK, K00851); gluconokinase (gntK, K25031).
D-Glucose <=> D-Glucono-1,5-lactone. Reaction R06620: D-Glucose + Ubiquinone <=> D-Glucono-1,5-lactone + Ubiquinol [EC 1.1.5.2]. Catalysed by quinoprotein glucose dehydrogenase (gcd, K00117).
D-Glucose <=> D-Glucono-1,5-lactone. Reaction R07147: D-Glucose + NADP+ <=> D-Glucono-1,5-lactone + NADPH + H+ [EC 1.1.1.119, 1.1.1.359, 1.1.1.360]. Catalysed by glucose/galactose 1-dehydrogenase (NADP+) (gdh2, gdhA, K18124); aldose 1-dehydrogenase [NAD(P)+] (ssgdh, K18125).
D-Glucose 6-phosphate <=> D-Glucose. Reaction R00303: D-Glucose 6-phosphate + H2O <=> D-Glucose + Orthophosphate [EC 3.1.3.58, 3.1.3.9]. Catalysed by glucose-6-phosphatase (G6PC, K01084).
Reaction R00771: D-Glucose 6-phosphate <=> D-Fructose 6-phosphate [EC 5.3.1.9]. Catalysed by glucose-6-phosphate isomerase (GPI, pgi, K01810); glucose-6-phosphate isomerase, archaeal (pgi1, K06859); transaldolase / glucose-6-phosphate isomerase (tal-pgi, K13810); glucose/mannose-6-phosphate isomerase (pgi-pmi, K15916).
Reaction R07324: D-Glucose 6-phosphate <=> 1D-myo-Inositol 3-phosphate [EC 5.5.1.4]. Catalysed by myo-inositol-1-phosphate synthase (INO1, ISYNA1, K01858).
1D-myo-Inositol 3-phosphate <=> myo-Inositol. Reaction R01187: 1D-myo-Inositol 3-phosphate + H2O <=> myo-Inositol + Orthophosphate [EC 3.1.3.25]. Catalysed by myo-inositol-1(or 4)-monophosphatase (IMPA, suhB, K01092); inositol-phosphate phosphatase / L-galactose 1-phosphate phosphatase (VTC4, K10047); inositol-phosphate phosphatase / L-galactose 1-phosphate phosphatase / histidinol-phosphatase (IMPL2, K18649).
myo-Inositol <=> 2,4,6/3,5-Pentahydroxycyclohexanone. Reaction R01183: myo-Inositol + NAD+ <=> 2,4,6/3,5-Pentahydroxycyclohexanone + NADH + H+ [EC 1.1.1.18]. Catalysed by myo-inositol 2-dehydrogenase / D-chiro-inositol 1-dehydrogenase (iolG, K00010).
2,4,6/3,5-Pentahydroxycyclohexanone <=> 1-Amino-1-deoxy-scyllo-inositol. Reaction R02781: L-Glutamine + 2,4,6/3,5-Pentahydroxycyclohexanone <=> 2-Oxoglutaramate + 1-Amino-1-deoxy-scyllo-inositol [EC 2.6.1.50]. Catalysed by L-glutamine:scyllo-inosose aminotransferase (stsC, K05957).
1-Amino-1-deoxy-scyllo-inositol <=> 1-Amino-1-deoxy-scyllo-inositol 4-phosphate. Reaction R03384: ATP + 1-Amino-1-deoxy-scyllo-inositol <=> ADP + 1-Amino-1-deoxy-scyllo-inositol 4-phosphate [EC 2.7.1.65]. Catalysed by scyllo-inosamine 4-kinase (stsE, K04339).
1-Amino-1-deoxy-scyllo-inositol 4-phosphate <=> 1-Guanidino-1-deoxy-scyllo-inositol 4-phosphate. Reaction R03477: L-Arginine + 1-Amino-1-deoxy-scyllo-inositol 4-phosphate <=> L-Ornithine + 1-Guanidino-1-deoxy-scyllo-inositol 4-phosphate [EC 2.1.4.2]. Catalysed by scyllo-inosamine-4-phosphate amidinotransferase 1 (strB1, K04340).
Links 1-Guanidino-1-deoxy-scyllo-inositol 4-phosphate and 1-Guanidino-1-deoxy-scyllo-inositol. Reaction R03496: 1-Guanidino-1-deoxy-scyllo-inositol 4-phosphate + H2O <=> 1-Guanidino-1-deoxy-scyllo-inositol + Orthophosphate [EC 3.1.3.40]. Enzyme: guanidinodeoxy-scyllo-inositol-4-phosphatase.
Reaction R08843: 1-Guanidino-1-deoxy-scyllo-inositol <=> 1D-1-Guanidino-1-deoxy-3-dehydro-scyllo-inositol.
1D-myo-Inositol 3-phosphate <=> myo-Inositol. Reaction R07279: ATP + myo-Inositol <=> ADP + 1D-myo-Inositol 3-phosphate [EC 2.7.1.64]. Catalysed by 1D-myo-inositol 3-kinase (MIK, K19517).
D-Glucose 6-phosphate <=> 2-Deoxy-scyllo-inosose. Reaction R08617: D-Glucose 6-phosphate <=> 2-Deoxy-scyllo-inosose + Orthophosphate [EC 4.2.3.124]. Catalysed by 2-deoxy-scyllo-inosose synthase (btrC, neoC, K13546).
2-Deoxy-scyllo-inosose <=> 2-Deoxy-scyllo-inosamine. Reaction R08890: 2-Deoxy-scyllo-inosose + L-Glutamine <=> 2-Deoxy-scyllo-inosamine + 2-Oxoglutaramate [EC 2.6.1.100]. Catalysed by L-glutamine:2-deoxy-scyllo-inosose/3-amino-2,3-dideoxy-scyllo-inosose aminotransferase (btrR, neoB, K13547).
2-Deoxy-scyllo-inosamine <=> 3-Amino-2,3-dideoxy-scyllo-inosose. Reaction R08892: 2-Deoxy-scyllo-inosamine + NAD+ <=> 3-Amino-2,3-dideoxy-scyllo-inosose + NADH + H+ [EC 1.1.1.329]. Catalysed by 2-deoxy-scyllo-inosamine dehydrogenase (neoA, kanK, K13548).
3-Amino-2,3-dideoxy-scyllo-inosose <=> 2-Deoxystreptamine. Reaction R08891: 3-Amino-2,3-dideoxy-scyllo-inosose + L-Glutamine <=> 2-Deoxystreptamine + 2-Oxoglutaramate [EC 2.6.1.101]. Catalysed by L-glutamine:2-deoxy-scyllo-inosose/3-amino-2,3-dideoxy-scyllo-inosose aminotransferase (btrR, neoB, K13547).
2-Deoxystreptamine <=> 2'-N-Acetylparomamine. Reaction R08894: UDP-N-acetyl-alpha-D-glucosamine + 2-Deoxystreptamine <=> UDP + 2'-N-Acetylparomamine [EC 2.4.1.283]. Catalysed by 2-deoxystreptamine N-acetyl-D-glucosaminyltransferase / 2-deoxystreptamine glucosyltransferase (btrM, neoD, K13550).
2'-N-Acetylparomamine <=> Paromamine. Reaction R08895: 2'-N-Acetylparomamine + H2O <=> Paromamine + Acetate [EC 3.5.1.112]. Catalysed by 2'-N-acetylparomamine deacetylase (btrD, K13551); 2'-N-acetylparomamine deacetylase / 2'''-acetyl-6'''-hydroxyneomycin deacetylase (neoL, K17078).
Paromamine <=> 6'-Dehydro-6'-oxoparomamine. Reaction R08896: Paromamine + Oxygen <=> 6'-Dehydro-6'-oxoparomamine + Hydrogen peroxide [EC 1.1.3.43]. Catalysed by paromamine 6'-oxidase (btrQ, K13552); paromamine 6'-oxidase / 6'''-hydroxyneomycin C oxidase (neoG, neoQ, K20565); paromamine 6'-oxidase / 2'-deamino-2'-hydroxyparomamine 6'-oxidase (kanI, K20566); paromamine/lividamine 6'-oxidase (aprQ, K20577).
Paromamine <=> Kanamycin C. Reaction R10426: UDP-kanosamine + Paromamine <=> UDP + Kanamycin C [EC 2.4.1.301]. Catalysed by 2'-deamino-2'-hydroxyneamine 1-alpha-D-kanosaminyltransferase (kanE, kanM2, K20573).
Kanamycin C <=> 6'-Oxokanamycin C. Reaction R11268: Kanamycin C + Oxygen <=> 6'-Oxokanamycin C + Hydrogen peroxide [EC 1.1.3.-]. Catalysed by paromamine 6'-oxidase / 2'-deamino-2'-hydroxyparomamine 6'-oxidase (kanI, K20566).
Paromamine <=> 4'-Oxolividamine. Reaction R11274: Paromamine + S-Adenosyl-L-methionine + Reduced acceptor <=> 4'-Oxolividamine + L-Methionine + 5'-Deoxyadenosine + Acceptor + H2O. Catalysed by radical SAM diol-dehydratase (aprD4, K20575).
4'-Oxolividamine <=> Lividamine. Reaction R11276: 4'-Oxolividamine + NADPH + H+ <=> Lividamine + NADP+ [EC 1.1.1.-]. Catalysed by NADP-dependent dehydrogenase (aprD3, K20576).
Lividamine <=> 6'-Oxolividamine. Reaction R11273: Lividamine + Oxygen <=> 6'-Oxolividamine + Hydrogen peroxide [EC 1.1.3.-]. Catalysed by paromamine/lividamine 6'-oxidase (aprQ, K20577).
Paromamine <=> 5''-Phosphoribosylparomamine. Reaction R11280: 5-Phospho-alpha-D-ribose 1-diphosphate + Paromamine <=> Diphosphate + 5''-Phosphoribosylparomamine [EC 2.4.2.-]. Catalysed by phosphoribosyltransferase (livL, parL, K20580).
5''-Phosphoribosylparomamine <=> 5-Ribosylparomamine. Reaction R11281: 5''-Phosphoribosylparomamine + H2O <=> 5-Ribosylparomamine + Orthophosphate [EC 3.1.3.-]. Catalysed by phosphatase (livP, parP, K20581).
5-Ribosylparomamine <=> 2'''-N-Acetyl-6'''-deamino-6'''-hydroxyparomomycin II. Reaction R11282: UDP-N-acetyl-alpha-D-glucosamine + 5-Ribosylparomamine <=> UDP + 2'''-N-Acetyl-6'''-deamino-6'''-hydroxyparomomycin II [EC 2.4.1.-]. Catalysed by N-acetylglucosaminyltransferase (livF, parF, K20582).
2'''-N-Acetyl-6'''-deamino-6'''-hydroxyparomomycin II <=> 6'''-Deamino-6'''-hydroxyparomomycin II. Reaction R11283: 2'''-N-Acetyl-6'''-deamino-6'''-hydroxyparomomycin II + H2O <=> 6'''-Deamino-6'''-hydroxyparomomycin II + Acetate [EC 3.5.1.-]. Catalysed by deacetylase (livD, parD, K20583).
6'''-Deamino-6'''-hydroxyparomomycin II <=> 6'''-Deamino-6'''-oxoparomomycin II. Reaction R11284: 6'''-Deamino-6'''-hydroxyparomomycin II + Oxygen <=> 6'''-Deamino-6'''-oxoparomomycin II + Hydrogen peroxide [EC 1.1.3.-]. Catalysed by 6'''-hydroxyparomomycin oxidase (livQ, parQ, K20584).
Paromamine <=> Gentamicin A2. Reaction R11289: UDP-D-xylose + Paromamine <=> UDP + Gentamicin A2 [EC 2.4.2.-]. Catalysed by paromamine D-xylosyltransferase (genM2, gtmE, K20589).
Gentamicin A2 <=> 3''-Oxogentamicin A2. Reaction R11290: Gentamicin A2 + NAD+ <=> 3''-Oxogentamicin A2 + NADH + H+ [EC 1.1.1.-]. Catalysed by gentamicin A2 dehydrogenase (genD2, gtmC, K20590).
3''-Oxogentamicin A2 <=> 3''-Amino-3''-deoxygentamicin A2. Reaction R11291: 3''-Oxogentamicin A2 + L-Glutamate <=> 3''-Amino-3''-deoxygentamicin A2 + 2-Oxoglutarate [EC 2.6.1.-]. Catalysed by pyridoxal phosphate-dependent aminotransferase (genS2, gtmD, K20591).
3''-Amino-3''-deoxygentamicin A2 <=> Gentamicin A. Reaction R11292: S-Adenosyl-L-methionine + 3''-Amino-3''-deoxygentamicin A2 <=> S-Adenosyl-L-homocysteine + Gentamicin A [EC 2.1.1.-]. Catalysed by SAM-dependent 3''-N-methyltransferase (genN, K20592).
Gentamicin A <=> Gentamicin X2. Reaction R11293: Gentamicin A + Methylcobalamin + S-Adenosyl-L-methionine + H+ + e- <=> Gentamicin X2 + Cob(II)alamin + 5'-Deoxyadenosine + L-Methionine [EC 2.1.1.-]. Catalysed by cobalamin-dependent radical SAM methyltransferase (genD1, gtmI, K20593).
Gentamicin X2 <=> 6'-Oxogentamicin X2. Reaction R11295: Gentamicin X2 + FAD <=> 6'-Oxogentamicin X2 + FADH2. Catalysed by gentamicin-X2/G418 6'-oxidase (genQ, gacJ, K20595).
6'-Oxogentamicin X2 <=> Antibiotic JI-20A. Reaction R11297: 6'-Oxogentamicin X2 + L-Glutamate <=> Antibiotic JI-20A + 2-Oxoglutarate [EC 2.6.1.-]. Catalysed by JI-20A/JI-20Ba transaminase (genB1, gacK, K20596).
Reaction R11302: Antibiotic JI-20A <=> Gentamicin C1a. Catalysed by aminoglycoside phosphotransferase (genP, gntI, K20598).
Gentamicin X2 <=> Antibiotic G-418. Reaction R13180: Gentamicin X2 + 2 S-Adenosyl-L-methionine + Reduced acceptor <=> Antibiotic G-418 + 5'-Deoxyadenosine + L-Methionine + S-Adenosyl-L-homocysteine + Acceptor [EC 2.1.1.390]. Catalysed by gentamicin X2 methyltransferase (genK, gacD, K20594).
Antibiotic G-418 <=> 6'-Oxo-G418. Reaction R11296: Antibiotic G-418 + FAD <=> 6'-Oxo-G418 + FADH2. Catalysed by gentamicin-X2/G418 6'-oxidase (genQ, gacJ, K20595).
6'-Oxo-G418 <=> Antibiotic JI-20Ba. Reaction R11298: 6'-Oxo-G418 + L-Glutamate <=> Antibiotic JI-20Ba + 2-Oxoglutarate [EC 2.6.1.-]. Catalysed by JI-20A/JI-20Ba transaminase (genB1, gacK, K20596).
Reaction R11303: Antibiotic JI-20Ba <=> Gentamicin C2a. Catalysed by aminoglycoside phosphotransferase (genP, gntI, K20598).
